Resting B-cells
Organism: Homo sapiens
Source: UniProt tissue, tissue

Members (2):
1. TNFRSF13B, TNFRSF13C